# Ptprz1
Organism: Mus musculus
Protein name: Receptor-type tyrosine-protein phosphatase zeta

Receptors in cell-cell communication lists:
1. Cntn1 (Contactin-1): listed by ConnectomeDB2025; PMID 10103110, 20133774, 21969550, 7628014
2. Cntn2 (Contactin-2): listed by ConnectomeDB2025; inferred from the human pair; PMID 8663515
3. L1cam (Neural cell adhesion molecule L1): listed by Baccin 2020; membrane ligand; curators' verdict: correct; PMID 9117260
4. Ncam1 (Neural cell adhesion molecule 1): listed by Baccin 2020; membrane ligand; curators' verdict: correct; PMID 9117260